Organism: Escherichia coli (strain 55989 / EAEC)

Member: GTP 3',8-cyclase, gene moaA (EC55989_0824), UniProt B7LC63, EC 4.1.99.22
  GTP + AH2 + S-adenosyl-L-methionine = (8S)-3',8-cyclo-7,8-dihydroguanosine 5'-triphosphate + 5'-deoxyadenosine + L-methionine + A + H(+) [RHEA:49576]
  Cofactors: [4Fe-4S] cluster
  Evidence for the pathway: by sequence model
Member: Cyclic pyranopterin monophosphate synthase, gene moaC (EC55989_0826), UniProt B7LC65, EC 4.6.1.17
  (8S)-3',8-cyclo-7,8-dihydroguanosine 5'-triphosphate = cyclic pyranopterin phosphate + diphosphate [RHEA:49580]
  Evidence for the pathway: by sequence model

Pathway: molybdopterin biosynthesis (cofactor biosynthesis) in Escherichia coli (strain 55989 / EAEC).
